Reaction: Reduced acceptor (MNXM1102420) + NH4(+) (MNXM729302) + 3-aminopropanal (MNXM736082) = propane-1,3-diamine (MNXM350) + Acceptor (MNXM8975) + H2O (WATER)
Not balanced or not checked.
Compounds:
- Reduced acceptor (MNXM1102420; sabiorkM:3063)
- NH4(+) (MNXM729302; chebi:28938), H4N, charge 1, SMILES [H][N+]([H])([H])[H]
- 3-aminopropanal (MNXM736082; chebi:58374), C3H8NO, charge 1, SMILES [NH3+]CCC=O
- propane-1,3-diamine (MNXM350; chebi:57484), C3H12N2, charge 2, SMILES [NH3+]CCC[NH3+]
- Acceptor (MNXM8975; keggC:C00028)
- H2O (WATER; mnx:WATER), H2O, charge 0, SMILES [H]O[H]

The same reaction in each source database:
- SABIO-RK: H2O + Acceptor + 1,3-Diaminopropane = NH3 + 3-Aminopropanal + Reduced acceptor

Names: methylamine dehydrogenase (amicyanin)
EC numbers: 1.4.9.1 (methylamine dehydrogenase (amicyanin))
Source identifiers: SABIO-RK 9687
MetaNetX MNXR133911
